Relations between molecules in a Homo sapiens pathway from INOH.
Pathway Commons derived these pairs by rule from the database's reactions. Any PMIDs belong to those reactions, and may not test the pair. Where INOH names a whole class, such as kinases, every member is listed, tested or not.

- Each of N-carbamoyl-L-aspartic acid, (S)-dihydroorotic acid is consumed under control of CAD.
- N-carbamoyl-L-aspartic acid is used to produce (S)-dihydroorotic acid.
- (S)-dihydroorotic acid is used to produce N-carbamoyl-L-aspartic acid.
- CAD controls production of (S)-dihydroorotic acid, N-carbamoyl-L-aspartic acid.

Genes (1): CAD
Small molecules (2): (S)-dihydroorotic acid; N-carbamoyl-L-aspartic acid

Pathway: (S)-Dihydro-orotic acid + H2O = N-Carbamoyl-L-aspartic acid ( Pyrimidine Nucleotides and Nucleosides metabolism )